microRNA: hsa-miR-520h
Species: Mus musculus
Database: miRTarBase
Content: experimentally tested microRNA to target interactions; genes are those of the organism named

Weak evidence from HITS-CLIP聽, PMID 24038734 (2):
- Piwil2 (piwi-like RNA-mediated gene silencing 2)
- Fem1a (fem 1 homolog a)
